# BETHKE_ET-35S-ERF104_UP

Organism: Arabidopsis thaliana
Source: PlantGSEA

Upregulated by ET and 35S::ERF104 (Table S D PubmedID:19416906)

Mitogen-activated protein kinase (MAPK)¨Cmediated responses are in part regulated by the repertoire of MAPK substrates, which is still poorly eluciDated in plants. Here, the in vivo enzyme¨Csubstrate interaction of the Arabidopsis thaliana MAP kinase, MPK6, with an ethylene response factor (ERF104) is shown by fluorescence resonance energy transfer. The interaction was rapidly lost in response to flagellin-derived flg22 peptide. This complex disruption requires not only MPK6 activity, which also affects ERF104 stability via phosphorylation, but also ethylene signaling. The latter points to a novel role of ethylene in substrate release, presumably allowing the liberated ERF104 to access target genes. Microarray Data show enrichment of GCC motifs in the promoters of ERF104¨Cup-regulated genes, many of which are stress related. ERF104 is a vital regulator of basal immunity, as altered expression in both erf104 and overexpressors led to more growth inhibition by flg22 and enhanced susceptibility to a non-adapted bacterial pathogen

Genes (25):
AACT1 APR3 AT1G19020 AT1G66080 AT1G66880 AT2G18690 AT2G43590 AT3G23550 AT4G15660 AT4G16146 AT5G59540 AZI1 CYP81D1 CYP81F2 DIN11 FBS1 IGMT1 MKK4 NAC102 PDC2 PLA2A PLP9 SAG21 STZ YLS5

Authors: Liming Lai and Xijin Ge
Collection: Literature
